MTM1 (myotubularin 1)
Signalling relations curated in SPIKE. Organism: Homo sapiens.

Upstream: MYC inhibits (-) MTM1 by transcription regulation. MYC putative target genes [Zeller 2006, PMID 17093053]